Dopamine shapes both the learning and performance of action policies in cortico-striatal-thalamic circuits
A mosaic of cost-benefit control over cortico-striatal circuitry. Andrew Westbrook, et al. Trends Cogn Sci. ;25(8):710-721. PMC8282630, F2

a) Specifically, dopamine binding at D1 versus D2 receptors respectively increases and decreases striatal neuron excitability to cortical drive. Phasic reward prediction error signaling thus shapes synapses at D1- versus D2-receptor expressing neurons to reflect the benefits versus the costs of actions, respectively. In turn, high dopamine release can also instantaneously amplify benefit versus cost information encoded in cortico-striatal synaptic weights at the time of choice. Adapted from []. b) Midbrain dopamine projections shape the learning and performance of cognitive and motor actions in a conserved, hierarchically-structured, cortico-striatal architecture for action selection [,,]. Dopamine projections to the prefrontal cortex modulate the stability of recurrent working memory representations. Abstract, higher-level goal representations in more rostral cortex bias increasingly concrete, lower-level representations, including specific cognitive and motor actions, in more caudal cortex. At the highest level of abstraction, this could include selection of effortful cognitive tasks themselves. Working memory contents are also determined by gating policies in the striatum, where dopamine both trains policies and alters their expression, by modulating sensitivity to afferent cortical projections. A reciprocal, cortico-striatal circuit is replicated across the dorsal frontal cortex and dorsal striatum, thus constituting a spiraling, dopamine-modulated pathway for hierarchical action selection. Abbreviations: DS – dorsal striatum, VS – ventral striatum, VTA – ventral tegmental area, SNc – substantia nigra pars compacta, 1PFC – lateral prefrontal cortex, ACC – anterior cingulate cortex, DA – dopamine.
